MNXR123771: reaction in the MetaNetX namespace

Reaction: H(+) + 7(8)-epoxy-17R-hydroxy-docosahexaenoate + H2O = aspirin-triggered resolvin D2
Mass and charge balanced.
Compounds:
- H(+) (MNXM1; mnx:PROTON), H, charge 1, SMILES [H+]
- 7(8)-epoxy-17R-hydroxy-docosahexaenoate (MNXM39221; metacycM:CPD66-75), C22H29O4, charge -1, SMILES CC/C=C\C[C@@H](O)/C=C/C=C\C=C\C=C\C1OC1C/C=C\CCC(=O)[O-]
- H2O (WATER; mnx:WATER), H2O, charge 0, SMILES [H]O[H]
- aspirin-triggered resolvin D2 (MNXM42904; chebi:138614), C22H32O5, charge 0, SMILES CC/C=C\C[C@@H](O)[C@H](O)/C=C/C=C/C=C\C=C\[C@@H](O)C/C=C\CCC(=O)O
EC numbers: 3.3.2

The same reaction in each source database:
- MetaCyc RXN66-502: 7(8)-epoxy-17R-hydroxy-docosahexaenoate + H2O => aspirin triggered resolvin D2
- ModelSEED rxn43886: H2O + 7(8)-epoxy-17R-hydroxy-docosahexaenoate = 7S,16R,17R-trihydroxy-4Z,8E,10Z,12E,14E,19Z-docosahexaenoate
